Compound: Cloxyfonac-sodium
KEGG compound C18819

## Properties
  Formula: C9H8ClO4. Na
  Exact mass: 238.0009
  Mol weight: 238.6002

## Classification
  Pesticides > Pesticides > Plant growth regulators > Others

## Cross-references
  CAS: 32791-87-0
  PubChem: 124489493
  ChEBI: 81983
